One subsystem of iEC1364_W, a genome-scale metabolic model of Escherichia coli W: 19 reactions and 20 genes.
The model file names no subsystems; reactions are grouped by the subsystem or pathway that their identifiers have in BiGG, VMH, KEGG or MetaCyc, so a group may be only a fragment of its pathway.

- L-Aspartate + ATP <-> 4-Phospho-L-aspartate + ADP in the cytosol. Aspartate kinase (EC 2.7.2.4), encoded by thrA or metL or lysC. Rhea 23779, 23777; KEGG R00480; MetaNetX MNXR96085.
- L-Aspartate 4-semialdehyde + Nicotinamide adenine dinucleotide phosphate + Phosphate <-> 4-Phospho-L-aspartate + H+ + Nicotinamide adenine dinucleotide phosphate - reduced in the cytosol. Aspartate-semialdehyde dehydrogenase (EC 1.2.1.11), encoded by asd. Rhea 24285, 24284; KEGG R02291; MetaNetX MNXR96039.
- L-Allo-threonine + Nicotinamide adenine dinucleotide phosphate <-> L-2-Amino-3-oxobutanoate + H+ + Nicotinamide adenine dinucleotide phosphate - reduced in the cytosol. L-allo-threonine dehydrogenase (EC 1.1.1.381), encoded by ydfG. Rhea 30057, 30058; KEGG R10851; MetaNetX MNXR96121.
- L-2-Amino-3-oxobutanoate + H+ -> Aminoacetone + CO2 in the cytosol. L-2-amino-3-oxobutanoate decarboxylation (spontaneous) (EC 1.1.1.381), spontaneous (no gene). Rhea 25654, 25655; KEGG R03758; MetaNetX MNXR95851.
- Aminoacetone + H+ + Nicotinamide adenine dinucleotide - reduced <-> 1-Aminopropan-2-ol + Nicotinamide adenine dinucleotide in the cytosol. Aminopropanol dehydrogenase reversible (EC 2.3.1.37, 1.1.1.75), encoded by gldA. Rhea 16520, 16519; KEGG R03759; MetaNetX MNXR95894.
- L-Homoserine + Nicotinamide adenine dinucleotide phosphate <-> L-Aspartate 4-semialdehyde + H+ + Nicotinamide adenine dinucleotide phosphate - reduced in the cytosol. Homoserine dehydrogenase (NADPH) (EC 1.1.1.3), encoded by metL or thrA. Rhea 15761, 15764; KEGG R01775; MetaNetX MNXR100734.
- L-Aspartate 4-semialdehyde + Pyruvate -> 2,3-Dihydrodipicolinate + 2 H2O + H+ in the cytosol. Dihydrodipicolinate synthase, encoded by dapA. Rhea 14846, 14848; MetaNetX MNXR125801.
- 2,3-Dihydrodipicolinate + H+ + Nicotinamide adenine dinucleotide phosphate - reduced -> Nicotinamide adenine dinucleotide phosphate + 2,3,4,5-Tetrahydrodipicolinate in the cytosol. Dihydrodipicolinate reductase (NADPH) (EC 1.3.1.26), encoded by dapB. MetaNetX MNXR134418.
- H2O + Succinyl-CoA + 2,3,4,5-Tetrahydrodipicolinate -> Coenzyme A + N-Succinyl-2-L-amino-6-oxoheptanedioate in the cytosol. Tetrahydrodipicolinate succinylase (EC 2.3.1.117), encoded by dapD. Rhea 17325, 17327; KEGG R04365; MetaNetX MNXR104806.
- 2-Oxoglutarate + N-Succinyl-LL-2,6-diaminoheptanedioate <-> L-Glutamate + N-Succinyl-2-L-amino-6-oxoheptanedioate in the cytosol. Succinyldiaminopimelate transaminase (EC 2.6.1.17), encoded by argD. Rhea 11960, 11961; KEGG R04475; MetaNetX MNXR104301.
- ATP + L-Homoserine -> ADP + H+ + O-Phospho-L-homoserine in the cytosol. Homoserine kinase (EC 2.7.1.39), encoded by thrB. Rhea 13985, 13987; KEGG R01771; MetaNetX MNXR100737.
- H2O + O-Phospho-L-homoserine -> Phosphate + L-Threonine in the cytosol. Threonine synthase (EC 4.2.3.1), encoded by thrC. Rhea 10842, 10841; KEGG R01466; MetaNetX MNXR104846.
- L-Threonine -> Acetaldehyde + Glycine in the cytosol. Threonine aldolase (EC 4.1.2.5, 4.1.2.48), encoded by glyA or ltaE. Rhea 19625, 19626; KEGG R00751; MetaNetX MNXR104833.
- H2O + L-Threonine O-3-phosphate -> Phosphate + L-Threonine in the periplasm. Phospho-L-threonine phosphatase (periplasmic) (EC 3.1.3), encoded by aphA. Rhea 30582, 30580; MetaNetX MNXR103332.
- H2O + N-Succinyl-LL-2,6-diaminoheptanedioate -> LL-2,6-Diaminoheptanedioate + Succinate in the cytosol. Succinyl-diaminopimelate desuccinylase (EC 3.5.1.18), encoded by dapE. Rhea 22611, 22608; KEGG R02734; MetaNetX MNXR104300.
- LL-2,6-Diaminoheptanedioate <-> Meso-2,6-Diaminoheptanedioate in the cytosol. Diaminopimelate epimerase (EC 5.1.1.7), encoded by dapF. Rhea 15396, 15395; KEGG R02735; MetaNetX MNXR97143.
- Meso-2,6-Diaminoheptanedioate + H+ -> CO2 + L-Lysine in the cytosol. Diaminopimelate decarboxylase (EC 4.1.1.20), encoded by lysA. Rhea 15101, 15104; KEGG R00451; MetaNetX MNXR97141.
- H+ + L-Lysine -> 1,5-Diaminopentane + CO2 in the cytosol. Lysine decarboxylase (EC 4.1.1.18), encoded by ldcC or cadA. Rhea 22353, 22354; KEGG R00462; MetaNetX MNXR101256.
- L-Allo-threonine -> Acetaldehyde + Glycine in the cytosol. L-allo-Threonine Aldolase, encoded by glyA or ltaE.

Subsystem: Threonine and Lysine Metabolism